A biochemical reaction

[Equation]
1,2-Diacyl-sn-glycerol + H2O <=> 2-Acylglycerol + Fatty acid

[Compounds]
H2O (C00001, H2O)
Fatty acid (C00162, CHO2R)
1,2-Diacyl-sn-glycerol (C00641, C5H6O5R2)
2-Acylglycerol (C02112, C4H7O4R)

[Substrate-product pairs]
Fatty acid / 1,2-Diacyl-sn-glycerol (RC00020)
1,2-Diacyl-sn-glycerol / 2-Acylglycerol (RC00041)

This reaction is 1,2-diacyl-sn-glycerol acylhydrolase.
KEGG reaction R02688

[Enzymes]
triacylglycerol lipase (EC 3.1.1.3)

[Comment]
see R02687 (1-acyl type reaction)
